# Aoah, acyloxyacyl hydrolase (neutrophil) (Rattus norvegicus)

Lipid-related gene in the LIPID MAPS Proteome Database (LMP013577). Gene ID 498757.

Synonyms: RGD1560514;
Alternate names: acyloxyacyl hydrolase;
Map Location: 17q11